Protein lipoylation via endogenous pathway in Pseudarthrobacter chlorophenolicus (strain ATCC 700700 / DSM 12829 / CIP 107037 / JCM 12360 / KCTC 9906 / NCIMB 13794 / A6) (Arthrobacter chlorophenolicus)

Class: Protein modification

Sub-pathway: protein N(6)-(lipoyl)lysine from octanoyl-[acyl-carrier-protein]
Step 1 of 2: Octanoyltransferase, gene lipB (Achl_1599), UniProt B8HGZ8, EC 2.3.1.181
  octanoyl-[ACP] + L-lysyl-[protein] = N(6)-octanoyl-L-lysyl-[protein] + holo-[ACP] + H(+) [RHEA:17665]
  Location: Cytoplasm
  Evidence for the pathway: by sequence model
